Saccharomyces cerevisiae S288C: enzymatic reactions outside pathways, EC 1.2

Source: YeastCyc

Reactions:
- L-2-aminoadipate [cytosol] + ATP [cytosol] + NADPH [cytosol] + H+ [cytosol] => (S)-2-amino-6-oxohexanoate [cytosol] + AMP [cytosol] + diphosphate [cytosol] + NADP+ [cytosol] (EC 1.2.1.95; RXN-16756)
   enzyme: L-2-aminoadipate reductase, encoded by LYS2 (YBR115C); cofactors: 4'-phosphopantetheine; evidence: experimental, PMID 10320345
- D-glyceraldehyde 3-phosphate + NADP+ + H2O => 2 H+ + 3-phospho-D-glycerate + NADPH (EC 1.2.1.9; 1.2.1.9-RXN)
   enzyme: glyceraldehyde 3-phosphate dehydrogenase, encoded by TDH2 (YJR009C)
   enzyme: glyceraldehyde-3-phosphate dehydrogenase, encoded by TDH1 (YJL052W), TDH3 (YGR192C)
